An enzyme

This enzyme is Transferred to 3.3.2.12.
EC 3.7.1.16
Class: Hydrolases > Acting on carbon-carbon bonds > In ketonic substances

Comment
- Transferred entry: oxepin-CoA hydrolase. Now EC 3.3.2.12, oxepin-CoA hydrolase

History
- EC 3.7.1.16 created 2011, deleted 2013
